# IRS1
Type: protein
Organism: Homo sapiens
Identifier: P35568
Protein name: Insulin receptor substrate 1

Curated causal relations that act on it:
1. sirolimus (chemical) up-regulates IRS1 (indirect).
  Evidence (PMID 16452206; Homo sapiens): The mtor inhibitory drug rapamycin up-regulates irs-1 protein levels and induces akt phosphorylation, protein kinase activity, and downstream signaling.
2. PHIP (PH-interacting protein) up-regulates the activity of IRS1 by binding.
  Evidence (PMID 12242307; Chlorocebus aethiops, COS-1 cell): We have recently reported the isolation of a PH domain-interacting protein, PHIP, which selectively binds to the IRS-1 PH domain and is stably associated with IRS-1 in mammalian cells. Here we demonstrate that overexpression of PHIP in fibroblasts enhances insulin-induced transcriptional responses in a mitogen-activated protein kinase-dependent manner.
3. PIN1 (Peptidyl-prolyl cis-trans isomerase NIMA-interacting 1) up-regulates the activity of IRS1 by isomerization.
  Evidence (PMID 23720771; Homo sapiens, Hep-G2 cell): In this study, the association of Par14 with insulin receptor substrate 1 (IRS-1) was demonstrated in HepG2 cells Therefore, although Pin1 and Par14 associate with different portions of IRS-1, the prolyl cis/trans isomerization in multiple sites of IRS-1 by these isomerases appears to be critical for efficient insulin receptor-induced IRS-1 phosphorylation Par14 overexpression in HepG2 markedly enhanced insulin-induced IRS-1 phosphorylation and its downstream events
4. PIN4 (Peptidyl-prolyl cis-trans isomerase NIMA-interacting 4) up-regulates the activity of IRS1 by isomerization.
  Evidence (PMID 23720771; Homo sapiens, Hep-G2 cell): In this study, the association of Par14 with insulin receptor substrate 1 (IRS-1) was demonstrated in HepG2 cells Therefore, although Pin1 and Par14 associate with different portions of IRS-1, the prolyl cis/trans isomerization in multiple sites of IRS-1 by these isomerases appears to be critical for efficient insulin receptor-induced IRS-1 phosphorylation Par14 overexpression in HepG2 markedly enhanced insulin-induced IRS-1 phosphorylation and its downstream events
5. ALK (ALK tyrosine kinase receptor) up-regulates the activity of IRS1 by phosphorylation.
  Evidence (PMID 31801970; Homo sapiens): In specific, after activation of the receptor complex by MDK, ALK phosphorylates the insulin receptor substrate-1, and activates MAP kinase and PI3-kinase leading to transcriptional activation of nuclear factor kappa-light chain-enhancer of activated B cells (NF-κB) [54] (Fig. 2a).
6. DYRK1A (Dual specificity tyrosine-phosphorylation-regulated kinase 1A) up-regulates the quantity of IRS1 by phosphorylation at Ser616 (DDGYMPMsPGVAPVP), Ser312 (TESITATsPASMVGG).
  Evidence (PMID 31723029; Homo sapiens): DYRK1A interacts with IRS-1 and phosphorylates IRS-1 at Ser-312 and Ser-616. We found that DYRK1A overexpression up-regulated IRS-1 expression by slowing the turnover of IRS-1 protein.
7. IGF1R (Insulin-like growth factor 1 receptor) up-regulates IRS1 by phosphorylation at Tyr941 (EETGTEEyMKMDLGP), Tyr896 (EPKSPGEyVNIEFGS), Tyr465 (GEEELSNyICMGGKG), Tyr632 (GRKGSGDyMPMSPKS), Tyr1179 (GLENGLNyIDLDLVK), Tyr989 (VPSSRGDyMTMQMSC), Tyr1229 (SSEDLSAyASISFQK), Tyr612 (TLHTDDGyMPMSPGV).
  Evidence (PMID 17827393; Homo sapiens): Furthermore, IGF-1 stimulates tyrosine phosphorylation of insulin receptor substrate-1 (IRS-1) and IRS-2 and their association with the p85 subunit of phosphoinositide-3 kinase (PI3K).
  Evidence (PMID 15829723; Homo sapiens, skeletal muscle): IGF-I binding to its receptor activates the kinase activity of the receptor, which then recruits the insulin response substrate-1, causing activation of phosphatidyl-inositol-3 kinase (PI3K) to phosphorylate Akt.
  Evidence (PMID 21798082; Homo sapiens): Binding of IGF1 to its receptor leads to activation of its intrinsic tyrosine kinase and autophosphorylation, thus generating docking sites for insulin receptor substrate (IRS), which is also phosphorylated by the IGF1 receptor.
8. IL4R (Interleukin-4 receptor subunit alpha) up-regulates IRS1 by phosphorylation.
  Evidence (PMID 12704343; Homo sapiens, T-lymphocyte, macrophage, monocyte, muscle, lung, smooth muscle): Irs-1 and a homologous protein, irs-2 (also known as 4-phosphotyrosine substrate), are recruited to phosphorylated y497 of IL-4R After ligand binding, leading to phosphorylation and activation of irs-1 and irs-2.
9. INSR (Insulin receptor) up-regulates the activity of IRS1 by phosphorylation at Tyr612 (TLHTDDGyMPMSPGV), Tyr632 (GRKGSGDyMPMSPKS), Tyr989 (VPSSRGDyMTMQMSC), Tyr896 (EPKSPGEyVNIEFGS), Tyr941 (EETGTEEyMKMDLGP), Tyr465 (GEEELSNyICMGGKG), Tyr1229 (SSEDLSAyASISFQK).
  Evidence (PMID 7651388; Cricetulus griseus, CHO cell): Therefore, during insulin stimulation irs-1 undergoes tyrosine phosphorylation, and a portion of tyrosine phosphorylated irs-1 associated with the insulin receptor. The insulin receptor substrate-1 (irs-1) is rapidly phosphorylated on several tyrosine residues by the activated insulin receptor. Insulin signals are mediated through tyrosine phosphorylation of specific proteins such as insulin receptor substrate 1 (irs-1) and shc by the activated insulin receptor (ir).
  Evidence (PMID 11416002; Rattus norvegicus): All known IRS proteins contain multiple YXXM motifs that upon phosphorylation by activated insulin re- ceptors Tyr(612) and Tyr(632) in human insulin receptor substrate-1 are important for full activation of insulin-stimulated phosphatidylinositol 3-kinase activity and translocation of GLUT4 in adipose cells
  Evidence (PMID 7651388; Rattus norvegicus, adipocyte): All known IRS proteins contain multiple YXXM motifs that upon phosphorylation by activated insulin receptors A previous study using phosphopeptides suggested that tyrosine-phosphorylated YXXM motifs at positions 608 and 939 in rat IRS-1 bind with high affinity to SH2 domains of p85, and motifs at positions 460 and 987 bind with lower affinity (10).
  Evidence (PMID 12220227; Homo sapiens): Here we show that stimulation by insulin of freshly isolated primary adipocytes resulted in the expected rapid tyrosine phosphorylation of the insulin receptor, IRS-1 and IRS-3. Inhibition of PI 3-kinase enhanced the insulin-stimulated phosphorylation of IRS-1 on (i) Tyr(612) and Tyr(941) (p85 binding sites), concomitant with an increased association of the p85 subunit of PI 3-kinase; (ii) Tyr(896) (a Grb2 binding site); and (iii) Tyr(1229) (an SHP-2 binding site), although little or no binding of SHP-2 to IRS-1 was detectable under any conditions.
10. JAK1 (Tyrosine-protein kinase JAK1) up-regulates the activity of IRS1 by phosphorylation.
  Evidence (PMID 9305869; Mus musculus, 32D cell): Janus kinase-dependent activation of insulin receptor substrate 1
11. LTK (Leukocyte tyrosine kinase receptor) up-regulates IRS1 by phosphorylation.
  Evidence (PMID 9223670; Homo sapiens, neuron): Recently, we demonstrated that ltk utilizes shc and irs-1 as two major substrates and while both equally activate the ras pathway, only irs-1 suppresses apoptosis of hematopoietic cells.
12. INS (Insulin) down-regulates the activity of IRS1 (indirect).
  Evidence (PMID 15069075; Rattus norvegicus): The mechanism by which the phosphorylation of ser307 or ser318 inhibits irs-1 tyrosine phosphorylation is not known. Prolonged insulin-stimulation inhibits irs-1 binding to the phosphorylated npey motif in the juxta-membrane region of the irbeta -subunit.
13. INS (Insulin) destabilizes IRS1 (indirect).
  Evidence (PMID 17360977; Homo sapiens): Research has focused on insulin receptor substrate (IRS)-1 as a locus for insulin resistance. Tyrosine phosphorylation of IRS-1 initiates insulin signaling, whereas serine/threonine phosphorylation alters the ability of IRS-1 to transduce the insulin signal. Insulin increased the phosphorylation of Ser312, Ser616, Ser636, Ser892, Ser1101, and Ser1223
14. PI3K (complex: PIK3R1, PIK3CA) down-regulates the activity of IRS1 (indirect).
  Evidence (PMID 11160134; Homo sapiens): Ly294002 or wortmannin were used to determine whether pi 3-kinasedependent pathways mediate ser307 phosphorylation during insulin/igf-1 or TNF-alpha Stimulation. As expected, the pi-3 kinase inhibitors ly294002 or wortmannin inhibited activation of pkb/akt in insulin or igf-1 stimulated 3t3-l1 preadipocytes, but were without effect on erk1/2. these results suggest that elements of the pi 3-kinase cascade mediate insulin/igf-1stimulated phosphorylation of ser307
15. PIK3CA (Phosphatidylinositol 4,5-bisphosphate 3-kinase catalytic subunit alpha isoform) down-regulates the activity of IRS1 (indirect).
  Evidence (PMID 11160134; Homo sapiens): Ly294002 or wortmannin were used to determine whether pi 3-kinasedependent pathways mediate ser307 phosphorylation during insulin/igf-1 or TNF-alpha Stimulation. As expected, the pi-3 kinase inhibitors ly294002 or wortmannin inhibited activation of pkb/akt in insulin or igf-1 stimulated 3t3-l1 preadipocytes, but were without effect on erk1/2. these results suggest that elements of the pi 3-kinase cascade mediate insulin/igf-1stimulated phosphorylation of ser307
16. PRKCD (Protein kinase C delta type) down-regulates IRS1 (indirect).
  Evidence (PMID 9335553; Homo sapiens, kidney): These results indicate that activation of protein kinase c stimulates a kinase which can phosphorylate insulin receptor substrate-1 at serine 612, resulting in an inhibition of insulin signaling in the cell these data suggest that: 1) activation of pkctheta contributes to ikk and jnk activation by ffas;2) ikk and jnk mediate pkctheta signals for irs-1 serine phosphorylation and degradation; ser-302 phosphorylation is dependent on pi 3-kinase/mtor, whereas ser-307 depends on c-jun nh2-terminal kinase to inhibit irs1 tyrosine phosphorylation. Ser-636 is located around the pi 3-kinase binding site and, therefore, thought to inhibit pi 3-kinase signaling.
17. TNF (Tumor necrosis factor) down-regulates IRS1 (indirect).
  Evidence (PMID 11287630; Homo sapiens): Irs-1 tyrosine phosphorylation by tnf was blocked by rapamycin, an inhibitor of the mammalian target of rapamycin (mtor), a downstream target of akt. these results suggest that tnf impairs insulin signaling through irs-1
18. FBXW8 (F-box/WD repeat-containing protein 8) destabilizes IRS1 by binding.
  Evidence (PMID 23142081; Mus musculus, MEF cell): Defective IRS-1 degradation was due to attenuated expression and phosphorylation of the ubiquitin ligase substrate-targeting subunit, Fbw8. mTORC2 stabilizes Fbw8 by phosphorylation at Ser86, allowing the insulin-induced translocation of Fbw8 to the cytosol where it mediates IRS-1 degradation.
19. SOCS3 (Suppressor of cytokine signaling 3) down-regulates IRS1 by binding.
  Evidence (PMID 23115649; Homo sapiens): Irs-1 is the major signaling protein that socs3 targets to inhibit insulin signaling
20. PTEN (Phosphatidylinositol 3,4,5-trisphosphate 3-phosphatase and dual-specificity protein phosphatase PTEN) down-regulates the activity of IRS1 by dephosphorylation at Ser307 (TRRSRTEsITATSPA).
  Evidence (PMID 25645159; Mus musculus): In contrast, IRS-1 level were significantly decreased and phosphorylation of IRS-1 at Ser 307 was strongly enhanced by PTEN knockdown, suggesting that both reduction in IRS-1 level and increase in IRS-1 phosphorylation at Ser307 upon HCV infection occurred in a PTEN dependent manner. In contrast, IRS-1 level were significantly decreased and phosphorylation of IRS-1 at Ser-307 was strongly enhanced by PTEN knockdown, suggesting that both reduction in IRS-1 level and increase in IRS-1 phosphorylation at Ser307 upon Hepatitis C virus infection occurred in a PTEN-dependent manner.
21. PTPN1 (Tyrosine-protein phosphatase non-receptor type 1) down-regulates IRS1 by dephosphorylation.
  Evidence (PMID 10660596; in vitro): Tyrosine dephosphorylation and deactivation of insulin receptor substrate-1 by protein-tyrosine phosphatase 1B. Possible facilitation by the formation of a ternary complex with the Grb2 adaptor protein.
22. PTPN11 (Tyrosine-protein phosphatase non-receptor type 11) down-regulates IRS1 by dephosphorylation at Tyr1179 (GLENGLNyIDLDLVK), Tyr896 (EPKSPGEyVNIEFGS).
  Evidence (PMID 7515062; Homo sapiens): The specific activity of four candidate protein-tyrosine phosphatases (protein-tyrosine phosphatase 1b (ptp1b), sh2 domain-containing ptpase-2 (shp-2), leukocyte common antigen-related (lar), and leukocyte antigen-related phosphatase) (lrp) toward irs-1 dephosphorylation was studied using recombinant proteins in vitro. Ptp1b exhibited the highest specific activity these results provide new insight into novel molecular interactions involving ptp1b and grb2 that may influence the steady-state capacity of irs-1 to function as a phosphotyrosine scaffold and possibly affect the balance of postreceptor insulin signaling.
  Evidence (PMID 10660596; Homo sapiens): The specific activity of four candidate protein-tyrosine phosphatases (protein-tyrosine phosphatase 1b (ptp1b), sh2 domain-containing ptpase-2 (shp-2), leukocyte common antigen-related (lar), and leukocyte antigen-related phosphatase) (lrp) toward irs-1 dephosphorylation was studied using recombinant proteins in vitro. Ptp1b exhibited the highest specific activity these results provide new insight into novel molecular interactions involving ptp1b and grb2 that may influence the steady-state capacity of irs-1 to function as a phosphotyrosine scaffold and possibly affect the balance of postreceptor insulin signaling.
23. PTPN13 (Tyrosine-protein phosphatase non-receptor type 13) down-regulates the activity of IRS1 by dephosphorylation.
  Evidence (PMID 17638892; Homo sapiens): Finally, we report that PTPL1 expression is sufficient to block the IRS-1/phosphatidylinositol 3-kinase/Akt signaling pathway, to inhibit the insulin-like growth factor-I effect on cell survival, and to induce apoptosis. We first show by complementary approaches that PTPL1 specifically dephosphorylates insulin receptor substrate-1 (IRS-1) in vitro and in cellulo.
24. EIF2AK2 (Interferon-induced, double-stranded RNA-activated protein kinase) down-regulates the activity of IRS1 by phosphorylation at Ser312 (TESITATsPASMVGG).
  Evidence (PMID 20685959; Homo sapiens): First, PKR induces phosphorylation of IRS1 at Ser312 and suppresses tyrosine phosphorylation of IRS1, mediated by the insulin receptor substrates kinases, JNK and IκB kinase. These results suggest that PKR induces the inhibitory phosphorylation of IRS1 at Ser312 in HepG2 cells, thereby suppressing the phosphorylation at Tyr941.
25. ERK1/2 (protein family: MAPK3, MAPK1) down-regulates the activity of IRS1 by phosphorylation.
  Evidence (PMID 12510059; Homo sapiens; inferred from 70% family members): Insulin also activates jnk, erk, pkc and mtor, which induce the phosphorylation of irs1 on serine residues 307, 612 and 632 and inhibit its functions. Our results indicate that the insulin-stimulated degradation of irs-1 via the phosphatidylinositol 3-kinase pathway is in part dependent upon the ser(312) phosphorylation of irs-1.
26. GSK3B (Glycogen synthase kinase-3 beta) destabilizes IRS1 by phosphorylation.
  Evidence (PMID 20466847; Homo sapiens): HG activates GSK3beta, which phosphorylates IRS1 at serine 332, leading to the ubiquitination and proteasome mediated degradation of IRS1.
27. Gbeta (protein family: GNB5, GNB3, GNB1, GNB2, GNB4) down-regulates the activity of IRS1 by phosphorylation.
  Evidence (PMID 12510059; Homo sapiens; inferred from 70% family members): Insulin also activates jnk, erk, pkc and mtor, which induce the phosphorylation of irs1 on serine residues 307, 612 and 632 and inhibit its functions. Our results indicate that the insulin-stimulated degradation of irs-1 via the phosphatidylinositol 3-kinase pathway is in part dependent upon the ser(312) phosphorylation of irs-1.
28. IKBKB (Inhibitor of nuclear factor kappa-B kinase subunit beta) down-regulates the activity of IRS1 by phosphorylation at Ser531 (RTHSAGTsPTITHQK), Ser345 (RPASVDGsPVSPSTN), Ser307 (TRRSRTEsITATSPA), Ser527 (RFRKRTHsAGTSPTI), Ser270 (EFRPRSKsQSSSNCS), Ser274 (RSKSQSSsNCSNPIS), Ser341 (GTMSRPAsVDGSPVS), Ser268 (SDEFRPRsKSQSSSN), Ser272 (RPRSKSQsSSNCSNP), Ser312 (TESITATsPASMVGG).
  Evidence (PMID 12351658; in vitro): IRS-1 is a novel direct substrate for IKK and that phosphorylation of IRS-1 at Ser(312) (and other sites) by IKK may contribute to the insulin resistance mediated by activation of inflammatory pathways.
29. JNK (protein family: MAPK8, MAPK9, MAPK10) destabilizes IRS1 by phosphorylation at Ser312 (TESITATsPASMVGG).
  Evidence (PMID 12510059; Rattus norvegicus, H4-II-E-C3 cell): Modulation of insulin-stimulated degradation of human insulin receptor substrate-1 by Serine 312 phosphorylationOne of the specific Ser phosphorylation sites in IRS-1 that has been proposed to negatively modulate the insulin signal is Ser312 (numbered according to the human sequence). Prior studies have demonstrated that IRS-1 associates with and is phosphorylated by JNK in vitro on Ser312
30. MAP2K1 (Dual specificity mitogen-activated protein kinase kinase 1) down-regulates IRS1 by phosphorylation at Ser307 (TRRSRTEsITATSPA).
  Evidence (PMID 11160134; Homo sapiens, muscle): Thus, at least three kinases mediate phosphorylation of ser307, including jnk, serine kinases in the pi 3-kinase cascade that are activated byinsulinor igf-1, and mek1-sensitive kinase cascades during tnf-alfa stimulation.
31. MAP2K7 (Dual specificity mitogen-activated protein kinase kinase 7) down-regulates the activity of IRS1 by phosphorylation at Ser312 (TESITATsPASMVGG).
  Evidence (PMID 17360977; Homo sapiens, ovary): Tyrosine phosphorylation of IRS-1 initiates insulin signaling, whereas serine/threonine phosphorylation alters the ability of IRS-1 to transduce the insulin signalInsulin increased the phosphorylation of Ser312, Ser616, Ser636, Ser892, Ser1101, and Ser1223 Ser312 can be phosphorylated by kinases, such as c-jun NH2-terminal kinase and inhibitor of _B kinase
32. MAPK1 (Mitogen-activated protein kinase 1) down-regulates the activity of IRS1 by phosphorylation at Ser616 (DDGYMPMsPGVAPVP), Ser636 (SGDYMPMsPKSVSAP).
  Evidence (PMID 15001544; Homo sapiens): Rin beta-cells exposed to high glucose exhibited increased c-jun n-terminal kinase (jnk) and erk1/2 activity, which was associated with increased irs-1 phosphorylation at serine (ser)(307) and ser(612), respectively, that inhibits coupling of irs-1 to the insulin receptor and is upstream of the inhibition of irs-1 tyrosine phosphorylation.
  Evidence (PMID 12510059; Homo sapiens): Insulin also activates jnk, erk, pkc and mtor, which induce the phosphorylation of irs1 on serine residues 307, 612 and 632 and inhibit its functions. Our results indicate that the insulin-stimulated degradation of irs-1 via the phosphatidylinositol 3-kinase pathway is in part dependent upon the ser(312) phosphorylation of irs-1.
33. MAPK1 (Mitogen-activated protein kinase 1) down-regulates IRS1 by phosphorylation at Ser312 (TESITATsPASMVGG).
  Evidence (PMID 17242212; Homo sapiens, uveal melanoma cell): Our data suggest that il-6 impairs the vasodilator effects of insulin that are mediated by the irs-1/pi3-kinase/akt/enos pathway through activation of jnk and erk1/2.
34. MAPK3 (Mitogen-activated protein kinase 3) down-regulates the activity of IRS1 by phosphorylation at Ser616 (DDGYMPMsPGVAPVP), Ser636 (SGDYMPMsPKSVSAP).
  Evidence (PMID 15001544; Homo sapiens): Rin beta-cells exposed to high glucose exhibited increased c-jun n-terminal kinase (jnk) and erk1/2 activity, which was associated with increased irs-1 phosphorylation at serine (ser)(307) and ser(612), respectively, that inhibits coupling of irs-1 to the insulin receptor and is upstream of the inhibition of irs-1 tyrosine phosphorylation.
  Evidence (PMID 12510059; Homo sapiens): Insulin also activates jnk, erk, pkc and mtor, which induce the phosphorylation of irs1 on serine residues 307, 612 and 632 and inhibit its functions. Our results indicate that the insulin-stimulated degradation of irs-1 via the phosphatidylinositol 3-kinase pathway is in part dependent upon the ser(312) phosphorylation of irs-1.
35. MAPK8 (Mitogen-activated protein kinase 8) down-regulates IRS1 by phosphorylation at Ser315 (ITATSPAsMVGGKPG), Ser307 (TRRSRTEsITATSPA), Ser312 (TESITATsPASMVGG).
  Evidence (PMID 12510059; Homo sapiens): Insulin also activates jnk, erk, pkc and mtor, which induce the phosphorylation of irs1 on serine residues 307, 612 and 632 and inhibit its functions. Our results indicate that the insulin-stimulated degradation of irs-1 via the phosphatidylinositol 3-kinase pathway is in part dependent upon the ser(312) phosphorylation of irs-1.
  Evidence (PMID 14579029; Homo sapiens, muscle, skeletal muscle): Insulin also activates jnk, erk, pkc and mtor, which induce the phosphorylation of irs1 on serine residues 307, 612 and 632 and inhibit its functions. Our results indicate that the insulin-stimulated degradation of irs-1 via the phosphatidylinositol 3-kinase pathway is in part dependent upon the ser(312) phosphorylation of irs-1.
  Evidence (PMID 18728222; Homo sapiens): Insulin also activates jnk, erk, pkc and mtor, which induce the phosphorylation of irs1 on serine residues 307, 612 and 632 and inhibit its functions. Our results indicate that the insulin-stimulated degradation of irs-1 via the phosphatidylinositol 3-kinase pathway is in part dependent upon the ser(312) phosphorylation of irs-1.
36. MAPK8 (Mitogen-activated protein kinase 8) down-regulates the activity of IRS1 by phosphorylation at Ser636 (SGDYMPMsPKSVSAP), Ser616 (DDGYMPMsPGVAPVP).
  Evidence (PMID 12510059; Homo sapiens): Insulin also activates jnk, erk, pkc and mtor, which induce the phosphorylation of irs1 on serine residues 307, 612 and 632 and inhibit its functions. Our results indicate that the insulin-stimulated degradation of irs-1 via the phosphatidylinositol 3-kinase pathway is in part dependent upon the ser(312) phosphorylation of irs-1.
37. MAPK8 (Mitogen-activated protein kinase 8) destabilizes IRS1 by phosphorylation at Ser312 (TESITATsPASMVGG).
  Evidence (PMID 12510059; Rattus norvegicus, H4-II-E-C3 cell): Modulation of insulin-stimulated degradation of human insulin receptor substrate-1 by Serine 312 phosphorylationOne of the specific Ser phosphorylation sites in IRS-1 that has been proposed to negatively modulate the insulin signal is Ser312 (numbered according to the human sequence). Prior studies have demonstrated that IRS-1 associates with and is phosphorylated by JNK in vitro on Ser312
38. MAPK9 (Mitogen-activated protein kinase 9) down-regulates IRS1 by phosphorylation at Tyr632 (GRKGSGDyMPMSPKS), Ser307 (TRRSRTEsITATSPA), Ser315 (ITATSPAsMVGGKPG), Tyr612 (TLHTDDGyMPMSPGV).
  Evidence (PMID 14579029; Homo sapiens): Map kinases and mtor mediate insulin-induced phosphorylation ofinsulinreceptor substrate-1 on serine residues 307, 612 and 632
  Evidence (PMID 9335553; Homo sapiens): These results indicate that activation of protein kinase c stimulates a kinase which can phosphorylate insulin receptor substrate-1 at serine 612, resulting in an inhibition of insulin signaling in the cell these data suggest that: 1) activation of pkctheta contributes to ikk and jnk activation by ffas;2) ikk and jnk mediate pkctheta signals for irs-1 serine phosphorylation and degradation; ser-302 phosphorylation is dependent on pi 3-kinase/mtor, whereas ser-307 depends on c-jun nh2-terminal kinase to inhibit irs1 tyrosine phosphorylation. Ser-636 is located around the pi 3-kinase binding site and, therefore, thought to inhibit pi 3-kinase signaling.
  Evidence (PMID 14579029; Homo sapiens): Map kinases and mtor mediate insulin-induced phosphorylation of insulin receptor substrate-1 on serine residues 307, 612 and 632
39. MEK1/2 (protein family: MAP2K2, MAP2K1) down-regulates IRS1 by phosphorylation at Ser307 (TRRSRTEsITATSPA).
  Evidence (PMID 11160134; Homo sapiens, muscle): Thus, at least three kinases mediate phosphorylation of ser307, including jnk, serine kinases in the pi 3-kinase cascade that are activated byinsulinor igf-1, and mek1-sensitive kinase cascades during tnf-alfa stimulation.
40. MTOR (Serine/threonine-protein kinase mTOR) down-regulates the activity of IRS1 by phosphorylation at Ser307 (TRRSRTEsITATSPA), Ser616 (DDGYMPMsPGVAPVP), Ser639 (YMPMSPKsVSAPQQI), Ser636 (SGDYMPMsPKSVSAP), Ser315 (ITATSPAsMVGGKPG), Ser312 (TESITATsPASMVGG).
  Evidence (PMID 11287630; Rattus norvegicus, fibroblast): Mtor induced the serine phosphorylation of irs-1 (ser-636/639), and such phosphorylation was inhibited by rapamycin. These results suggest that tnf impairs insulin signaling through irs-1 by activation of a pi 3-kinase/akt/mtor pathway, which is antagonized by pten
  Evidence (PMID 9335553; Homo sapiens, kidney): These results indicate that activation of protein kinase c stimulates a kinase which can phosphorylate insulin receptor substrate-1 at serine 612, resulting in an inhibition of insulin signaling in the cell these data suggest that: 1) activation of pkctheta contributes to ikk and jnk activation by ffas;2) ikk and jnk mediate pkctheta signals for irs-1 serine phosphorylation and degradation; ser-302 phosphorylation is dependent on pi 3-kinase/mtor, whereas ser-307 depends on c-jun nh2-terminal kinase to inhibit irs1 tyrosine phosphorylation. Ser-636 is located around the pi 3-kinase binding site and, therefore, thought to inhibit pi 3-kinase signaling.
41. PLK1 (Serine/threonine-protein kinase PLK1) down-regulates the activity of IRS1 by phosphorylation at Ser24 (GYLRKPKsMHKRFFV).
  Evidence (PMID 15849359; Homo sapiens): Phosphorylation of ser24 in the pleckstrin homology domain of insulin receptor substrate-1 by mouse pelle-like kinase/interleukin-1 receptor-associated kinase  irs-1 mutants s24d or s24e (mimicking phosphorylation at ser(24)) had impaired ability to associate with insulin receptors resulting in diminished tyrosine phosphorylation of irs-1 and impaired ability of irs-1 to bind and activate pi-3 kinase in response to insulin.
42. PRKACA (cAMP-dependent protein kinase catalytic subunit alpha) destabilizes IRS1 by phosphorylation at Ser1222 (ESSSTRRsSEDLSAY), Ser1223 (SSSTRRSsEDLSAYA), Ser1100 (QGCRRRHsSETFSST).
  Evidence (PMID 17360977; Homo sapiens, ovary): Tyrosine phosphorylation of IRS-1 initiates insulin signaling, whereas serine/threonine phosphorylation alters the ability of IRS-1 to transduce the insulin signalInsulin increased the phosphorylation of Ser312, Ser616, Ser636, Ser892, Ser1101, and Ser1223
43. PRKCA (Protein kinase C alpha type) down-regulates the activity of IRS1 by phosphorylation at Ser24 (GYLRKPKsMHKRFFV).
  Evidence (PMID 16574739; Homo sapiens): We show that pkcalpha is likely to be directly involved in ser24 phosphorylation...These observations are entirely consistent with a recent independent study demonstrating that the IRS1-S24D mutant shows impaired insulin-stimulated IR-IRS-1 interactions, tyrosine phosphorylation of IRS-1, recruitment/activation of PI 3-Kinase, and insulin-stimulated Glut4 translocation
44. PRKCD (Protein kinase C delta type) down-regulates the activity of IRS1 by phosphorylation at Ser1101 (GCRRRHSsETFSSTP), Ser616 (DDGYMPMsPGVAPVP).
  Evidence (PMID 15364919; Cricetulus griseus, CHO cell): Protein kinase C Theta inhibits insulin signaling by phosphorylating IRS1 at Ser(1101).
  Evidence (PMID 15143153; Homo sapiens): These results indicate that activation of protein kinase c stimulates a kinase which can phosphorylate insulin receptor substrate-1 at serine 612, resulting in an inhibition of insulin signaling in the cell these data suggest that: 1) activation of pkctheta contributes to ikk and jnk activation by ffas;2) ikk and jnk mediate pkctheta signals for irs-1 serine phosphorylation and degradation; ser-302 phosphorylation is dependent on pi 3-kinase/mtor, whereas ser-307 depends on c-jun nh2-terminal kinase to inhibit irs1 tyrosine phosphorylation. Ser-636 is located around the pi 3-kinase binding site and, therefore, thought to inhibit pi 3-kinase signaling.
45. PRKCD (Protein kinase C delta type) down-regulates IRS1 by phosphorylation at Ser323 (MVGGKPGsFRVRASS).
  Evidence (PMID 15069075; Homo sapiens, kidney): Here we show in various cell models that the adipose hormone leptin, a putative mediator in obesity-related insulin resistance, promotes phosphorylation of ser-318 in irs1 by a janus kinase 2, irs2, and pkc-dependent pathway. we observed that insulin stimulates phosphorylation of ser(318) in irs-1, which is mediated, at least partially, by pkc-zeta.
  Evidence (PMID 16611834; Homo sapiens, myoblast, muscle, skeletal muscle): Here we show in various cell models that the adipose hormone leptin, a putative mediator in obesity-related insulin resistance, promotes phosphorylation of ser-318 in irs1 by a janus kinase 2, irs2, and pkc-dependent pathway. we observed that insulin stimulates phosphorylation of ser(318) in irs-1, which is mediated, at least partially, by pkc-zeta.
46. PRKCQ (Protein kinase C theta type) down-regulates the activity of IRS1 by phosphorylation at Ser1101 (GCRRRHSsETFSSTP).
  Evidence (PMID 15364919; Mus musculus): Protein kinase C Theta inhibits insulin signaling by phosphorylating IRS1 at Ser(1101).
47. PRKCZ (Protein kinase C zeta type) down-regulates the activity of IRS1 by phosphorylation at Ser307 (TRRSRTEsITATSPA).
  Evidence (PMID 15069075; Cricetulus griseus): Extensive studies have provided evidence that phosphorylation of Ser307 in IRS-1 inhibits IR/IRS-1 complex formation and IRS-1 tyrosine phosphorylation after prolonged insulin-stimulation similar to our results.
48. PRKCZ (Protein kinase C zeta type) down-regulates IRS1 by phosphorylation at Ser323 (MVGGKPGsFRVRASS).
  Evidence (PMID 15069075; Homo sapiens): Thus, pkc-zeta might promote feedback ir/irs-1 complex formation and irs-1 tyrosine phosphorylation through phosphorylation of ser318.
49. PRKCZ (Protein kinase C zeta type) destabilizes IRS1 by phosphorylation at Ser1101 (GCRRRHSsETFSSTP).
  Evidence (PMID 17360977; Homo sapiens, ovary): Tyrosine phosphorylation of IRS-1 initiates insulin signaling, whereas serine/threonine phosphorylation alters the ability of IRS-1 to transduce the insulin signalInsulin increased the phosphorylation of Ser312, Ser616, Ser636, Ser892, Ser1101, and Ser1223
50. RPS6K (protein family: RPS6KA5, RPS6KA4, RPS6KA3, RPS6KA2, RPS6KA1) destabilizes IRS1 by phosphorylation.
  Evidence (PMID 21798082; Homo sapiens, skeletal muscle): Negative feedback involves s6k, which inactivates irs by phosphorylation at multiple sites, thus inducing its degradation and altered cell localization.
51. RPS6KA1 (Ribosomal protein S6 kinase alpha-1) destabilizes IRS1 by phosphorylation.
  Evidence (PMID 21798082; Homo sapiens, skeletal muscle): Negative feedback involves s6k, which inactivates irs by phosphorylation at multiple sites, thus inducing its degradation and altered cell localization.
52. RPS6KB1 (Ribosomal protein S6 kinase beta-1) down-regulates the activity of IRS1 by phosphorylation at Ser270 (EFRPRSKsQSSSNCS), Ser639 (YMPMSPKsVSAPQQI), Ser307 (TRRSRTEsITATSPA), Ser1101 (GCRRRHSsETFSSTP), Ser527 (RFRKRTHsAGTSPTI), Ser636 (SGDYMPMsPKSVSAP).
  Evidence (PMID 9312143; Homo sapiens, ovary, myotube, brain): Turnover of the active fraction of irs1 involves raptor-mtor- and s6k1-dependent serine phosphorylation in cell culture models of tuberous sclerosiss6k1 phosphorylates irs1 in vitro on multiple residues showing strong preference for rxrxxs/t over s/t,p sites.
  Evidence (PMID 15306821; Mus musculus): Nevertheless, s6k1-deficient mice remain sensitive to insulin owing to the apparent loss of a negative feedback loop from s6k1 to insulin receptor substrate 1 (irs1), which blunts s307 and s636/s639 phosphorylation; thus under conditions of nutrient satiation s6k1 negatively regulatesinsulin.
  Evidence (PMID 15306821; Mus musculus): Nevertheless, s6k1-deficient mice remain sensitive to insulin owing to the apparent loss of a negative feedback loop from s6k1 to insulin receptor substrate 1 (irs1), which blunts s307 and s636/s639 phosphorylation; thus under conditions of nutrient satiation s6k1 negatively regulates insulin.
  Evidence (PMID 16914728; Homo sapiens, HEK-293 cell): Turnover of the active fraction of irs1 involves raptor-mtor- and s6k1-dependent serine phosphorylation in cell culture models of tuberous sclerosiss6k1 phosphorylates irs1 in vitro on multiple residues showing strong preference for rxrxxs/t over s/t,p sites.
53. RPS6KB1 (Ribosomal protein S6 kinase beta-1) destabilizes IRS1 by phosphorylation at Ser527 (RFRKRTHsAGTSPTI), Ser639 (YMPMSPKsVSAPQQI).
  Evidence (PMID 18498745; Mus musculus, MEF cell): In this report, we identified insulin receptor substrate 1 (IRS-1), a critical mediator of the insulin/insulin-like growth factor 1 signaling, as a proteolytic target of the CUL7 E3 ligase in a manner that depends on mammalian target of rapamycin and the p70 S6 kinase activities.Elimination of phosphorylation at S307/S312/S527/S636/S639 renders V5-IRS-1 partially resistant to degradation by Fbw8
54. SIK2 (Serine/threonine-protein kinase SIK2) down-regulates the quantity of IRS1 by phosphorylation at Ser794 (QHLRLSTsSGRLLYA).
  Evidence (PMID 24841198): SIK2 is known to attenuate insulin signaling by phosphorylating IRS-1/Ser789
55. Cullin 7-RBX1-Skp1 (complex: RBX1, SKP1, CUL7) destabilizes IRS1 by polyubiquitination.
  Evidence (PMID 23142081; Mus musculus): We provide evidence that mTORC2 can stabilize Fbw8, the substrate-targeting subunit of the CUL7 E3 ligase complex that has been shown to mediate degradation of IRS-1 .
56. TRIM72 (Tripartite motif-containing protein 72) destabilizes IRS1 by ubiquitination.
  Evidence (PMID 23965929; Homo sapiens): Here, we demonstrate that MG53 induces IRS-1 ubiquitination with the help of the E2 enzyme UBE2H during skeletal myogenesis by examining MG53 disrupted skeletal muscle cells and tissues. The IRS-1 protein level was decreased by MG53 in a concentration dependent manner and was restored by the addition of MG132, a proteasome inhibitor (XREF_FIG; XREF_SUPPLEMENTARY).
57. CSNK2A1 (Casein kinase II subunit alpha) acts, with unknown effect, on IRS1 by phosphorylation at Thr88 (KHLVALYtRDEHFAI), Ser24 (GYLRKPKsMHKRFFV), Ser99 (HFAIAADsEAEQDSW), Ser330 (SFRVRASsDGEGTMS), Thr811 (ADDSSSStSSDSLGG), Thr502 (TPGTGLGtSPALAGD).
  Evidence (PMID 8349691; in vitro): These data suggest that casein kinase II mediates a portion of the insulin-stimulated serine/threonine phosphorylation of overexpressed IRS-1 in vivo.   Thr-502 was identified as the major casein kinase II-catalyzed phosphorylation site in rat IRS-1.
58. CSNK2B (Casein kinase II subunit beta) acts, with unknown effect, on IRS1 by phosphorylation at Thr88 (KHLVALYtRDEHFAI), Thr811 (ADDSSSStSSDSLGG), Thr502 (TPGTGLGtSPALAGD), Ser330 (SFRVRASsDGEGTMS), Ser24 (GYLRKPKsMHKRFFV), Ser99 (HFAIAADsEAEQDSW).
  Evidence (PMID 8349691; in vitro): These data suggest that casein kinase II mediates a portion of the insulin-stimulated serine/threonine phosphorylation of overexpressed IRS-1 in vivo.   Thr-502 was identified as the major casein kinase II-catalyzed phosphorylation site in rat IRS-1.
59. SIK2 (Serine/threonine-protein kinase SIK2) acts, with unknown effect, on IRS1 by phosphorylation at Ser794 (QHLRLSTsSGRLLYA).
  Evidence (PMID 12624099; Homo sapiens): Sik2 could phosphorylate ser(794) of human irs-1
  Evidence (PMID 12624099; Homo sapiens): These results suggest that highly expressed sik2 in insulin-stimulated adipocytes phosphorylates ser794_ of irs-1 and, as a result, might modulate the efficiency ofinsulinsignal transduction